NAD+ and its possible role in gut microbiota: Insights on the mechanisms by which gut microbes influence host metabolism
NAD+ and its possible role in gut microbiota: Insights on the mechanisms by which gut microbes influence host metabolism. Zhongxiang Ren, et al. Anim Nutr. 2022 Sep;10:360-371. PMC9356074, F1

NAD+ metabolic pathway in mammalian cells and gut microbes. ARTs = adenosine diphosphate-ribose transferases; NA = nicotinic acid; NAD = nicotinamide adenine dinucleotide; NADK = NAD kinase; NADP = nicotinamide adenine dinucleotide phosphate; NAM = nicotinamide; NAMN = nicotinic acid mononucleotide; NAMPT = nicotinamide phosphoribosyltransferase; NMN = nicotinamide mononucleotide; NMNAT = nicotinamide mononucleotide adenylyltransferase; NNMT = nicotinamide N-methyltransferase; NRK = nicotinamide ribose kinases; NR = nicotinamide ribose; NPRT = nicotinic acid phosphoribosyltransferase; MNA = 1-methylnicotinamide; PncA = nicotinamidase; PNP = purine nucleoside phosphorylase; QA = quinolinic acid; QPRT = quinolinic acid phosphoribosyltransferase; SIRTs = sirtuins; SARM1 = sterile alpha and Toll/interleukin-1 receptor motif-containing 1.

Automatic matches of the figure's words to Homo sapiens gene names (unchecked): NNMT, NAMPT, PNP, CD38, NRK, NADK, QPRT
Automatic matches of the figure's words to Mus musculus gene names (unchecked): Nnmt, nr, Nampt, Pnp, Cd38, Nrk, Nadk, Qprt
